# compound 12b [PMID: 31465220]
Type: synthetic organic

Targets:
mechanistic target of rapamycin kinase [MTOR] (inhibitor, inhibition, selective; pKd 7.8; human; PMID 31465220)
phosphatidylinositol 3-kinase catalytic subunit type 3 [PIK3C3] (inhibitor, inhibition; pKd 5.5; human; PMID 31465220)
phosphatidylinositol-4,5-bisphosphate 3-kinase catalytic subunit alpha [PIK3CA] (inhibitor, inhibition; pKd 5.8; human; PMID 31465220)
phosphatidylinositol-4,5-bisphosphate 3-kinase catalytic subunit beta [PIK3CB] (inhibitor, inhibition; pKd 5.1; human; PMID 31465220)